Relations of Homo sapiens NEDD4L in PhosphoSitePlus, through Pathway Commons

NEDD4L has its phosphorylation controlled by PRKAA1 [PMID 21501591]; PRKAB1 [PMID 21501591]; PRKACA [PMID 11742982, 15140763, 15328345, 15677482, 16716084, 17715136 and 47 more]; PRKAG2 [PMID 21501591]; SGK1 [PMID 11742982, 15140763, 15328345, 15677482, 16716084, 17715136 and 47 more].